MNXR137307: Phosphofructokinase 1

Reaction: D-tagatofuranose-1,6-bisphosphate + ADP = D-tagatofuranose-6-phosphate + ATP
Not balanced or not checked.

The same reaction in each source database:
- ModelSEED rxn13045 (Phosphofructokinase 1; PFK1_2): ATP + D-tagatofuranose-6-phosphate = ADP + D-tagatofuranose-1,6-bisphosphate
